Organism: Escherichia coli K-12 MG1655
Source: EcoCyc 27.1

Reactions in order:
1. an ubiquinone + succinate [in] => an ubiquinol + fumarate [in] (EC 1.3.5.1; location: inner membrane (sensu Gram-negative Bacteria))
   enzyme: succinate:quinone oxidoreductase, encoded by sdhA (b0723) + sdhB (b0724) + sdhC (b0721) + sdhD (b0722); cofactors: heme b, [2Fe-2S] iron-sulfur cluster, [3Fe-4S] iron-sulfur cluster, [4Fe-4S] iron-sulfur cluster, FAD; inhibited by menaquinone-1 (competitive), malonate (competitive), a 2-alkyl-dinitrophenol derivative (competitive), carboxin, pentachlorophenol (competitive); evidence: experimental, PMID 6799760, 2644269, 14109218
2. 2 ubiquinol + 8 H+ [in] + oxygen [in] => 2 ubiquinone + 8 H+ [out] + 2 H2O [in] (EC 7.1.1.3; location: inner membrane (sensu Gram-negative Bacteria))
   enzyme: ubiquinol oxidase (H+-transporting), encoded by cyoC (b0430) + cyoB (b0431) + cyoA (b0432) + cyoD (b0429); cofactors: heme b, heme o, Cu2+; activated by a phospholipid, a cardiolipin; inhibited by N,N-dimethylacetamide (noncompetitive), hydrogen sulfide, 2-n-heptyl-4-hydroxyquinoline-N-oxide, azide, aurachin C, Cd2+, Co2+, N,N-Dimethylformamide (noncompetitive), piericidin A, potassium cyanide, nitric oxide, hydroxylamine, carbon monoxide (competitive), Zn2+, formamide (noncompetitive); evidence: experimental, PMID 6365921, 2162836, 2544445, 6308657

Genes (8): sdhA, sdhB, sdhC, sdhD, cyoC, cyoB, cyoA, cyoD

This is the pathway succinate to cytochrome bo oxidase electron transfer

Identifier: PWY0-1329
Pathway class: Aerobic Respiration; Electron Transfer
Evidence: author statement
References: PMID 9230919

Summary:
In the aerobic respiratory chain formed by succinate dehydrogenase and cytochrome bo oxidase the transfer of electrons from succinate to cytochrome bo oxidase is coupled to the generation of a proton-motive force (pmf) across the cytoplasmic membrane. Succinate dehydrogenase does not contribute to the generation of proton potential (see [PMID 18930017]); cytochrome bo oxidase contributes to the PMF [PMID 7045115, 6308657, 6093862] (H+/e-=2) through its action as a proton pump (H+/e-=1) [PMID 2544445] and through a redox loop mechanism (H+/e-=1) ([PMID 1850294] 

Cytochrome bo oxidase is expressed when levels of oxygen are high [PMID 6365921] unlike the cytochrome bd oxidase which is expressed under oxygen-limiting conditions [PMID 389237]. The expression of succinate dehydrogenase is maximal during aerobic growth; repression under anaerobiosis is mediated by the global regulators ArcA and Fnr (reviewed in [PMID 7855430]). Electron transport from succinate to oxygen is dependent on the presence of ubiquinone (Q8) [PMID 195602].
